1-Methyl-4-phenylpyridinium (part 9 of 10)
Homo sapiens, Comparative Toxicogenomics Database, MeSH D015655

- [Corticosterone results in increased negative regulation of ion transmembrane transporter activity] which results in decreased uptake of 1-Methyl-4-phenylpyridinium, in Astrocytes, Cells, Cultured (PMID 12485400)
- [Dopamine results in increased negative regulation of ion transmembrane transporter activity] which results in decreased uptake of 1-Methyl-4-phenylpyridinium, in Astrocytes, Cells, Cultured (PMID 12485400)
- [Estradiol results in increased negative regulation of ion transmembrane transporter activity] which results in decreased uptake of 1-Methyl-4-phenylpyridinium, in Astrocytes, Cells, Cultured (PMID 12485400)
- [Histamine results in increased negative regulation of ion transmembrane transporter activity] which results in decreased uptake of 1-Methyl-4-phenylpyridinium, in Astrocytes, Cells, Cultured (PMID 12485400)
- [Norepinephrine results in increased negative regulation of ion transmembrane transporter activity] which results in decreased uptake of 1-Methyl-4-phenylpyridinium, in Astrocytes, Cells, Cultured (PMID 12485400)
- [[Potassium results in increased negative regulation of membrane potential] which results in increased negative regulation of ion transmembrane transporter activity] which results in decreased uptake of 1-Methyl-4-phenylpyridinium, in Astrocytes, Cells, Cultured (PMID 12485400)
- [pseudoisocyanine results in increased negative regulation of ion transmembrane transporter activity] which results in decreased uptake of 1-Methyl-4-phenylpyridinium, in Astrocytes, Cells, Cultured (PMID 12485400)
- [Quinidine results in increased negative regulation of ion transmembrane transporter activity] which results in decreased uptake of 1-Methyl-4-phenylpyridinium, in Astrocytes, Cells, Cultured (PMID 12485400)
- [Quinine results in increased negative regulation of ion transmembrane transporter activity] which results in decreased uptake of 1-Methyl-4-phenylpyridinium, in Astrocytes, Cells, Cultured (PMID 12485400)
- [Serotonin results in increased negative regulation of ion transmembrane transporter activity] which results in decreased uptake of 1-Methyl-4-phenylpyridinium, in Astrocytes, Cells, Cultured (PMID 12485400)
- 1-Methyl-4-phenylpyridinium results in increased negative regulation of miRNA maturation, in Neural Stem Cells, Cell Line, Tumor (PMID 28958159)
- [1-Methyl-4-phenylpyridinium results in increased negative regulation of miRNA maturation] which results in increased expression of STAT3 mRNA, in Neural Stem Cells, Cell Line, Tumor (PMID 28958159)
- [1-Methyl-4-phenylpyridinium results in increased negative regulation of miRNA maturation] which results in increased expression of STAT3 protein, in Neural Stem Cells, Cell Line, Tumor (PMID 28958159)
- 1-Methyl-4-phenylpyridinium results in increased negative regulation of mitochondrial membrane potential, in Neural Stem Cells, Cell Line, Tumor (PMID 29371327, 30965670)
- 1-Methyl-4-phenylpyridinium results in increased negative regulation of mitochondrial membrane potential, in HEK293 Cells (PMID 35904214)
- 1-Methyl-4-phenylpyridinium results in increased negative regulation of mitochondrial membrane potential, in Cell Line, Tumor (PMID 36078115)
- EVA1A protein promotes the reaction [1-Methyl-4-phenylpyridinium results in increased negative regulation of mitochondrial membrane potential], in Cell Line, Tumor (PMID 36078115)
- FMC1 protein promotes the reaction [1-Methyl-4-phenylpyridinium results in increased negative regulation of mitochondrial membrane potential], in Neural Stem Cells, Cell Line, Tumor (PMID 29371327)
- MTERF3 protein inhibits the reaction [1-Methyl-4-phenylpyridinium results in increased negative regulation of mitochondrial membrane potential], in HEK293 Cells (PMID 35904214)
- Pioglitazone inhibits the reaction [1-Methyl-4-phenylpyridinium results in increased negative regulation of mitochondrial membrane potential], in Neural Stem Cells, Cell Line, Tumor (PMID 30965670)
- tideglusib inhibits the reaction [1-Methyl-4-phenylpyridinium results in increased negative regulation of mitochondrial membrane potential], in Neural Stem Cells, Cell Line, Tumor (PMID 30965670)
- 1-Methyl-4-phenylpyridinium results in increased negative regulation of mitochondrion organization, in Neural Stem Cells, Cell Line, Tumor (PMID 27366949)
- Dronabinol inhibits the reaction [1-Methyl-4-phenylpyridinium results in increased negative regulation of mitochondrion organization], in Neural Stem Cells, Cell Line, Tumor (PMID 27366949)
- 1-Methyl-4-phenylpyridinium results in increased negative regulation of mitotic cell cycle, in Neurons, Cell Line, Tumor (PMID 26768367)
- SIRT1 protein affects the reaction [1-Methyl-4-phenylpyridinium results in increased negative regulation of mitotic cell cycle], in Neurons, Cell Line, Tumor (PMID 26768367)
- 1-Methyl-4-phenylpyridinium results in increased negative regulation of protein kinase B signaling, in Bone Marrow, Cell Line, Tumor (PMID 35810264)
- miltirone inhibits the reaction [1-Methyl-4-phenylpyridinium results in increased negative regulation of protein kinase B signaling], in Bone Marrow, Cell Line, Tumor (PMID 35810264)
- 1-Methyl-4-phenylpyridinium results in increased negative regulation of protein localization to nucleus, in Neural Stem Cells, Cell Line, Tumor (PMID 30965670)
- [1-Methyl-4-phenylpyridinium results in increased negative regulation of protein localization to nucleus] which affects the localization of NFE2L2 protein, in Neural Stem Cells, Cell Line, Tumor (PMID 30965670)
- Pioglitazone inhibits the reaction [1-Methyl-4-phenylpyridinium results in increased negative regulation of protein localization to nucleus], in Neural Stem Cells, Cell Line, Tumor (PMID 30965670)
- Pioglitazone inhibits the reaction [[1-Methyl-4-phenylpyridinium results in increased negative regulation of protein localization to nucleus] which affects the localization of NFE2L2 protein], in Neural Stem Cells, Cell Line, Tumor (PMID 30965670)
- tideglusib inhibits the reaction [1-Methyl-4-phenylpyridinium results in increased negative regulation of protein localization to nucleus], in Neural Stem Cells, Cell Line, Tumor (PMID 30965670)
- tideglusib inhibits the reaction [[1-Methyl-4-phenylpyridinium results in increased negative regulation of protein localization to nucleus] which affects the localization of NFE2L2 protein], in Neural Stem Cells, Cell Line, Tumor (PMID 30965670)
- 1-Methyl-4-phenylpyridinium results in increased negative regulation of superoxide dismutase activity, in Neural Stem Cells, Cell Line, Tumor (PMID 28958159, 30513525)
- Simvastatin inhibits the reaction [1-Methyl-4-phenylpyridinium results in increased negative regulation of superoxide dismutase activity], in Neural Stem Cells, Cell Line, Tumor (PMID 30513525)
- STAT3 protein promotes the reaction [1-Methyl-4-phenylpyridinium results in increased negative regulation of superoxide dismutase activity], in Neural Stem Cells, Cell Line, Tumor (PMID 28958159)
- Vitamin E inhibits the reaction [1-Methyl-4-phenylpyridinium results in increased negative regulation of superoxide dismutase activity], in Neural Stem Cells, Cell Line, Tumor (PMID 30513525)
- 1-Methyl-4-phenylpyridinium results in increased neuron death, in Mesencephalon, Dopaminergic Neurons, Cell Line, Transformed (PMID 36614176)
- 1-Methyl-4-phenylpyridinium inhibits the reaction [Tretinoin results in increased neuron differentiation], in Neurons, Cell Line, Tumor (PMID 20946892)
- 8-phenyl-6a,7,8,9,9a,10-hexahydro-6H-isoindolo(5,6-g)quinoxaline-7,9-dione inhibits the reaction [1-Methyl-4-phenylpyridinium inhibits the reaction [Tretinoin results in increased neuron differentiation]], in Neurons, Cell Line, Tumor (PMID 20946892)
- [Tretinoin results in increased neuron differentiation] which results in decreased susceptibility to 1-Methyl-4-phenylpyridinium, in Neurons, Cell Line, Tumor (PMID 18094921)
- 1-Methyl-4-phenylpyridinium results in increased nitric-oxide synthase activity, in Neurons, Cell Line, Tumor (PMID 19032594)
- 1-Methyl-4-phenylpyridinium results in increased nitric-oxide synthase activity, in Mesencephalon, Cell Line, Transformed (PMID 19032594)
- SNCA protein affects the reaction [1-Methyl-4-phenylpyridinium results in increased nitric-oxide synthase activity], in Neurons, Cell Line, Tumor (PMID 19032594)
- SNCA protein affects the reaction [1-Methyl-4-phenylpyridinium results in increased nitric-oxide synthase activity], in Mesencephalon, Cell Line, Transformed (PMID 19032594)
- 1-Methyl-4-phenylpyridinium results in increased positive regulation of apoptotic process, in Neural Stem Cells, Cell Line, Tumor (PMID 25469469, 25968939, 27957685)
- 1-Methyl-4-phenylpyridinium results in increased positive regulation of apoptotic process, in Neural Stem Cells, Cell Line (PMID 28187263)
- 1-Methyl-4-phenylpyridinium results in increased positive regulation of apoptotic process, in Brain, Neurons (PMID 35810264)
- 1-Methyl-4-phenylpyridinium results in increased positive regulation of apoptotic process, in Bone Marrow, Cell Line, Tumor (PMID 35810264)
- 1-Methyl-4-phenylpyridinium results in increased positive regulation of apoptotic process, in Cell Line, Tumor (PMID 35773961)
- 1-Methyl-4-phenylpyridinium results in increased positive regulation of apoptotic process, in Brain, Cell Line, Tumor (PMID 33069733)
- [1-Methyl-4-phenylpyridinium results in increased positive regulation of apoptotic process] which affects the localization of CYCS protein, in Neural Stem Cells, Cell Line, Tumor (PMID 27957685)
- 2,3,5,4'-tetrahydroxystilbene 2-O-glucopyranoside inhibits the reaction [1-Methyl-4-phenylpyridinium results in increased positive regulation of apoptotic process], in Neural Stem Cells, Cell Line (PMID 28187263)
- Acetylcysteine inhibits the reaction [1-Methyl-4-phenylpyridinium results in increased positive regulation of apoptotic process], in Bone Marrow, Cell Line, Tumor (PMID 35810264)
- Acetylcysteine inhibits the reaction [1-Methyl-4-phenylpyridinium results in increased positive regulation of apoptotic process], in Brain, Neurons (PMID 35810264)
- AKT activator SC79 inhibits the reaction [1-Methyl-4-phenylpyridinium results in increased positive regulation of apoptotic process], in Neural Stem Cells, Cell Line, Tumor (PMID 31342299)
- ARHGAP26 protein inhibits the reaction [MIR1277 inhibits the reaction [1-Methyl-4-phenylpyridinium results in increased positive regulation of apoptotic process]], in Brain, Cell Line, Tumor (PMID 33069733)
- Biological Products inhibits the reaction [1-Methyl-4-phenylpyridinium results in increased positive regulation of apoptotic process], in Neural Stem Cells, Cell Line, Tumor (PMID 32059401)
- CIB1 protein inhibits the reaction [1-Methyl-4-phenylpyridinium results in increased positive regulation of apoptotic process], in Neural Stem Cells, Cell Line, Tumor (PMID 28939911)
- Flufenamic Acid inhibits the reaction [1-Methyl-4-phenylpyridinium results in increased positive regulation of apoptotic process], in Neural Stem Cells, Cell Line, Tumor (PMID 27957685)
- Flufenamic Acid inhibits the reaction [[1-Methyl-4-phenylpyridinium results in increased positive regulation of apoptotic process] which affects the localization of CYCS protein], in Neural Stem Cells, Cell Line, Tumor (PMID 27957685)
- GADD45A inhibits the reaction [1-Methyl-4-phenylpyridinium results in increased positive regulation of apoptotic process], in Neural Stem Cells, Cell Line, Tumor (PMID 25469469)
- ginkgetin inhibits the reaction [1-Methyl-4-phenylpyridinium results in increased positive regulation of apoptotic process], in Neural Stem Cells, Cell Line, Tumor (PMID 25968939)
- luteolin-7-glucoside inhibits the reaction [1-Methyl-4-phenylpyridinium results in increased positive regulation of apoptotic process], in Neural Stem Cells, Cell Line, Tumor (PMID 31381935)
- miltirone inhibits the reaction [1-Methyl-4-phenylpyridinium results in increased positive regulation of apoptotic process], in Brain, Neurons (PMID 35810264)
- miltirone inhibits the reaction [1-Methyl-4-phenylpyridinium results in increased positive regulation of apoptotic process], in Bone Marrow, Cell Line, Tumor (PMID 35810264)
- MIR1277 inhibits the reaction [1-Methyl-4-phenylpyridinium results in increased positive regulation of apoptotic process], in Brain, Cell Line, Tumor (PMID 33069733)
- MIR599 mRNA inhibits the reaction [1-Methyl-4-phenylpyridinium results in increased positive regulation of apoptotic process], in Neural Stem Cells, Cell Line, Tumor (PMID 30720180)
- NEAT1 mRNA promotes the reaction [1-Methyl-4-phenylpyridinium results in increased positive regulation of apoptotic process], in Neural Stem Cells, Cell Line, Tumor (PMID 31228597)
- NEAT1 protein promotes the reaction [1-Methyl-4-phenylpyridinium results in increased positive regulation of apoptotic process], in Brain, Cell Line, Tumor (PMID 33069733)
- TNFAIP6 protein inhibits the reaction [1-Methyl-4-phenylpyridinium results in increased positive regulation of apoptotic process], in Cell Line, Tumor (PMID 35773961)
- TRPM2 protein promotes the reaction [1-Methyl-4-phenylpyridinium results in increased positive regulation of apoptotic process], in Neural Stem Cells, Cell Line, Tumor (PMID 27957685)
- 1-Methyl-4-phenylpyridinium results in increased positive regulation of autophagy, in Cell Line, Tumor (PMID 36078115)
- [1-Methyl-4-phenylpyridinium results in increased positive regulation of autophagy] which results in decreased expression of EVA1A protein, in Bone and Bones, Cell Line, Tumor (PMID 36078115)
- EVA1A protein promotes the reaction [1-Methyl-4-phenylpyridinium results in increased positive regulation of autophagy], in Cell Line, Tumor (PMID 36078115)
- EVA1A protein promotes the reaction [1-Methyl-4-phenylpyridinium results in increased positive regulation of cell cycle G1/S phase transition], in Cell Line, Tumor (PMID 36078115)
- 1-(4-(6-bromobenzo(1,3)dioxol-5-yl)-3a,4,5,9b-tetrahydro-3H-cyclopenta(c)quinolin-8-yl)ethanone inhibits the reaction [1-Methyl-4-phenylpyridinium results in increased positive regulation of cell death], in Neural Stem Cells, Cell Line, Tumor (PMID 27796870)
- 1-Methyl-4-phenylpyridinium affects positive regulation of cell death, in Cell Line, Tumor (PMID 23022493)
- 1-Methyl-4-phenylpyridinium results in increased positive regulation of cell death, in Neuroepithelial Cells, Cell Line, Tumor (PMID 25693864)
- 1-Methyl-4-phenylpyridinium results in increased positive regulation of cell death, in Neural Stem Cells, Cell Line (PMID 25693864)
- 1-Methyl-4-phenylpyridinium results in increased positive regulation of cell death, in Neural Stem Cells, Cell Line, Tumor (PMID 26102036, 26409479, 27366949)
- 1-Methyl-4-phenylpyridinium results in increased positive regulation of cell death, in Cell Line, Tumor (PMID 36078115)
- 4-(6-bromo-1,3-benzodioxol-5-yl)-3a,4,5,9b-3H-cyclopenta(c)quinoline inhibits the reaction [puerarin inhibits the reaction [1-Methyl-4-phenylpyridinium results in increased positive regulation of cell death]], in Neural Stem Cells, Cell Line, Tumor (PMID 27796870)
- Cycloheximide inhibits the reaction [puerarin inhibits the reaction [1-Methyl-4-phenylpyridinium results in increased positive regulation of cell death]], in Neural Stem Cells, Cell Line, Tumor (PMID 27796870)
- Dimethyl Sulfoxide inhibits the reaction [Resveratrol inhibits the reaction [1-Methyl-4-phenylpyridinium affects positive regulation of cell death]], in Cell Line, Tumor (PMID 23022493)
- Dimethyl Sulfoxide promotes the reaction [1-Methyl-4-phenylpyridinium affects positive regulation of cell death], in Cell Line, Tumor (PMID 23022493)
- Dronabinol inhibits the reaction [1-Methyl-4-phenylpyridinium results in increased positive regulation of cell death], in Neural Stem Cells, Cell Line, Tumor (PMID 27366949)
- GW 6471 inhibits the reaction [Pioglitazone inhibits the reaction [1-Methyl-4-phenylpyridinium results in increased positive regulation of cell death]], in Neural Stem Cells, Cell Line, Tumor (PMID 27366949)
- MTERF4 protein inhibits the reaction [1-Methyl-4-phenylpyridinium results in increased positive regulation of cell death], in Neural Stem Cells, Cell Line, Tumor (PMID 26102036)
- necrostatin-1 inhibits the reaction [1-Methyl-4-phenylpyridinium results in increased positive regulation of cell death], in Neuroepithelial Cells, Cell Line, Tumor (PMID 25693864)
- Pioglitazone inhibits the reaction [1-Methyl-4-phenylpyridinium results in increased positive regulation of cell death], in Neural Stem Cells, Cell Line, Tumor (PMID 27366949)
- PPARG protein promotes the reaction [Dronabinol inhibits the reaction [1-Methyl-4-phenylpyridinium results in increased positive regulation of cell death]], in Neural Stem Cells, Cell Line, Tumor (PMID 27366949)
- puerarin inhibits the reaction [1-Methyl-4-phenylpyridinium results in increased positive regulation of cell death], in Neural Stem Cells, Cell Line, Tumor (PMID 27796870)
- Resveratrol inhibits the reaction [1-Methyl-4-phenylpyridinium affects positive regulation of cell death], in Cell Line, Tumor (PMID 23022493)
- Sirolimus inhibits the reaction [puerarin inhibits the reaction [1-Methyl-4-phenylpyridinium results in increased positive regulation of cell death]], in Neural Stem Cells, Cell Line, Tumor (PMID 27796870)
- 1-Methyl-4-phenylpyridinium results in decreased positive regulation of cell population proliferation, in Neural Stem Cells, Cell Line, Tumor (PMID 25469469, 28185818)
- amentoflavone inhibits the reaction [1-Methyl-4-phenylpyridinium results in decreased positive regulation of cell population proliferation], in Neural Stem Cells, Cell Line, Tumor (PMID 28185818)
- baicalein inhibits the reaction [1-Methyl-4-phenylpyridinium results in decreased positive regulation of cell population proliferation], in Neural Stem Cells, Cell Line, Tumor (PMID 28185818)
- GADD45A inhibits the reaction [1-Methyl-4-phenylpyridinium results in decreased positive regulation of cell population proliferation], in Neural Stem Cells, Cell Line, Tumor (PMID 25469469)
- 1-Methyl-4-phenylpyridinium results in increased positive regulation of cytolysis, in Neural Stem Cells, Cell Line, Tumor (PMID 31342299)
- AKT activator SC79 inhibits the reaction [1-Methyl-4-phenylpyridinium results in increased positive regulation of cytolysis], in Neural Stem Cells, Cell Line, Tumor (PMID 31342299)
- 1-Methyl-4-phenylpyridinium promotes the reaction [Hydrogen Peroxide results in increased positive regulation of cytosolic calcium ion concentration], in Neural Stem Cells, Cell Line, Tumor (PMID 27957685)
- 1-Methyl-4-phenylpyridinium results in increased positive regulation of cytosolic calcium ion concentration, in Neural Stem Cells, Cell Line, Tumor (PMID 26364587)
- Acetylcysteine inhibits the reaction [1-Methyl-4-phenylpyridinium promotes the reaction [Hydrogen Peroxide results in increased positive regulation of cytosolic calcium ion concentration]], in Neural Stem Cells, Cell Line, Tumor (PMID 27957685)
- Flufenamic Acid inhibits the reaction [1-Methyl-4-phenylpyridinium promotes the reaction [Hydrogen Peroxide results in increased positive regulation of cytosolic calcium ion concentration]], in Neural Stem Cells, Cell Line, Tumor (PMID 27957685)
- INS protein inhibits the reaction [1-Methyl-4-phenylpyridinium results in increased positive regulation of cytosolic calcium ion concentration], in Neural Stem Cells, Cell Line, Tumor (PMID 26364587)
- Resveratrol inhibits the reaction [1-Methyl-4-phenylpyridinium promotes the reaction [Hydrogen Peroxide results in increased positive regulation of cytosolic calcium ion concentration]], in Neural Stem Cells, Cell Line, Tumor (PMID 27957685)
- TRPM2 protein promotes the reaction [1-Methyl-4-phenylpyridinium promotes the reaction [Hydrogen Peroxide results in increased positive regulation of cytosolic calcium ion concentration]], in Neural Stem Cells, Cell Line, Tumor (PMID 27957685)
- 1-Methyl-4-phenylpyridinium results in decreased positive regulation of ERK1 and ERK2 cascade, in Neural Stem Cells, Cell Line, Tumor (PMID 28185818)
- 1-Methyl-4-phenylpyridinium results in increased positive regulation of ERK1 and ERK2 cascade, in Neural Stem Cells, Cell Line, Tumor (PMID 26364587)
- 2-(4-morpholinyl)-8-phenyl-4H-1-benzopyran-4-one inhibits the reaction [amentoflavone inhibits the reaction [1-Methyl-4-phenylpyridinium results in decreased positive regulation of ERK1 and ERK2 cascade]], in Neural Stem Cells, Cell Line, Tumor (PMID 28185818)
- amentoflavone inhibits the reaction [1-Methyl-4-phenylpyridinium results in decreased positive regulation of ERK1 and ERK2 cascade], in Neural Stem Cells, Cell Line, Tumor (PMID 28185818)
- INS protein inhibits the reaction [1-Methyl-4-phenylpyridinium results in increased positive regulation of ERK1 and ERK2 cascade], in Neural Stem Cells, Cell Line, Tumor (PMID 26364587)
- 1-Methyl-4-phenylpyridinium results in increased positive regulation of hydrogen peroxide biosynthetic process, in Neural Stem Cells, Cell Line, Tumor (PMID 12523938, 27957685)
- N,N'-bis(2-hydroxybenzyl)ethylenediamine-N,N'-diacetic acid inhibits the reaction [1-Methyl-4-phenylpyridinium results in increased positive regulation of hydrogen peroxide biosynthetic process], in Neural Stem Cells, Cell Line, Tumor (PMID 12523938)
- tetrakis(4-benzoic acid)porphyriniron(III) inhibits the reaction [1-Methyl-4-phenylpyridinium results in increased positive regulation of hydrogen peroxide biosynthetic process], in Neural Stem Cells, Cell Line, Tumor (PMID 12523938)
- 1-Methyl-4-phenylpyridinium inhibits the reaction [bisphenol A results in increased positive regulation of intracellular estrogen receptor signaling pathway], in Endometrium (PMID 34831106)
- 1-Methyl-4-phenylpyridinium inhibits the reaction [bisphenol F results in increased positive regulation of intracellular estrogen receptor signaling pathway], in Endometrium (PMID 34831106)
- 1-Methyl-4-phenylpyridinium inhibits the reaction [bisphenol S results in increased positive regulation of intracellular estrogen receptor signaling pathway], in Endometrium (PMID 34831106)
- 1-Methyl-4-phenylpyridinium results in increased positive regulation of lipid catabolic process, in Brain, Cell Line, Tumor (PMID 33069733)
- ARHGAP26 protein inhibits the reaction [MIR1277 inhibits the reaction [1-Methyl-4-phenylpyridinium results in increased positive regulation of lipid catabolic process]], in Brain, Cell Line, Tumor (PMID 33069733)
- MIR1277 inhibits the reaction [1-Methyl-4-phenylpyridinium results in increased positive regulation of lipid catabolic process], in Brain, Cell Line, Tumor (PMID 33069733)
- MIR1277 promotes the reaction [NEAT1 protein promotes the reaction [1-Methyl-4-phenylpyridinium results in increased positive regulation of lipid catabolic process]], in Brain, Cell Line, Tumor (PMID 33069733)
- NEAT1 protein promotes the reaction [1-Methyl-4-phenylpyridinium results in increased positive regulation of lipid catabolic process], in Brain, Cell Line, Tumor (PMID 33069733)
- 1-Methyl-4-phenylpyridinium results in decreased positive regulation of mitochondrial electron transport, NADH to ubiquinone, in Neuroepithelial Cells, Cell Line, Tumor, Mitochondria (PMID 25693864)
- 1-Methyl-4-phenylpyridinium results in decreased positive regulation of mitochondrial membrane potential (PMID 25693864)
- 1-Methyl-4-phenylpyridinium results in decreased positive regulation of mitochondrial membrane potential, in Neural Stem Cells, Cell Line, Tumor (PMID 25968939)
- 1-Methyl-4-phenylpyridinium results in decreased positive regulation of mitochondrial membrane potential, in Neural Stem Cells, Cell Line (PMID 28187263)
- 2,3,5,4'-tetrahydroxystilbene 2-O-glucopyranoside inhibits the reaction [1-Methyl-4-phenylpyridinium results in decreased positive regulation of mitochondrial membrane potential], in Neural Stem Cells, Cell Line (PMID 28187263)
- ginkgetin inhibits the reaction [1-Methyl-4-phenylpyridinium results in decreased positive regulation of mitochondrial membrane potential], in Neural Stem Cells, Cell Line, Tumor (PMID 25968939)
- 1-Methyl-4-phenylpyridinium promotes the reaction [EVA1A protein promotes the reaction [Chloroquine results in increased positive regulation of mitophagy]], in Cell Line, Tumor (PMID 36078115)
- 1-Methyl-4-phenylpyridinium results in increased positive regulation of necrotic cell death, in Brain, Cell Line, Tumor (PMID 33069733)
- NEAT1 protein promotes the reaction [1-Methyl-4-phenylpyridinium results in increased positive regulation of necrotic cell death], in Brain, Cell Line, Tumor (PMID 33069733)
- 1-Methyl-4-phenylpyridinium results in increased positive regulation of neuron apoptotic process, in Neural Stem Cells, Cell Line, Tumor (PMID 26264181, 28958159)
- STAT3 protein promotes the reaction [1-Methyl-4-phenylpyridinium results in increased positive regulation of neuron apoptotic process], in Neural Stem Cells, Cell Line, Tumor (PMID 28958159)
- 1-Methyl-4-phenylpyridinium results in increased positive regulation of neuron death, in Neural Stem Cells, Cell Line, Tumor (PMID 26364587, 29371327, 32016794)
- FMC1 protein promotes the reaction [1-Methyl-4-phenylpyridinium results in increased positive regulation of neuron death], in Neural Stem Cells, Cell Line, Tumor (PMID 29371327)
- INS protein inhibits the reaction [1-Methyl-4-phenylpyridinium results in increased positive regulation of neuron death], in Neural Stem Cells, Cell Line, Tumor (PMID 26364587)
- RHEB protein mutant form inhibits the reaction [1-Methyl-4-phenylpyridinium results in increased positive regulation of neuron death], in Corpus Striatum, Dopaminergic Neurons, Nerve Fibers (PMID 25799580)
- RHEB protein mutant form inhibits the reaction [1-Methyl-4-phenylpyridinium results in increased positive regulation of neuron death], in Substantia Nigra, Dopaminergic Neurons (PMID 25799580)
- [RHEB protein mutant form results in increased expression of CNTF protein] inhibits the reaction [1-Methyl-4-phenylpyridinium results in increased positive regulation of neuron death], in Substantia Nigra, Dopaminergic Neurons (PMID 25799580)
- [RHEB protein mutant form results in increased expression of CNTF protein] inhibits the reaction [1-Methyl-4-phenylpyridinium results in increased positive regulation of neuron death], in Corpus Striatum, Dopaminergic Neurons, Nerve Fibers (PMID 25799580)
- [RHEB protein mutant form results in increased expression of CNTFR protein] inhibits the reaction [1-Methyl-4-phenylpyridinium results in increased positive regulation of neuron death], in Substantia Nigra, Dopaminergic Neurons (PMID 25799580)
- [RHEB protein mutant form results in increased expression of CNTFR protein] inhibits the reaction [1-Methyl-4-phenylpyridinium results in increased positive regulation of neuron death], in Corpus Striatum, Dopaminergic Neurons, Nerve Fibers (PMID 25799580)
- 1-Methyl-4-phenylpyridinium results in increased positive regulation of nitric oxide biosynthetic process, in Neural Stem Cells, Cell Line, Tumor (PMID 26364587)
- INS protein inhibits the reaction [1-Methyl-4-phenylpyridinium results in increased positive regulation of nitric oxide biosynthetic process], in Neural Stem Cells, Cell Line, Tumor (PMID 26364587)
- 2-(4-morpholinyl)-8-phenyl-4H-1-benzopyran-4-one inhibits the reaction [amentoflavone inhibits the reaction [1-Methyl-4-phenylpyridinium results in decreased positive regulation of phosphatidylinositol 3-kinase activity]], in Neural Stem Cells, Cell Line, Tumor (PMID 28185818)
- 1-Methyl-4-phenylpyridinium results in decreased positive regulation of phosphatidylinositol 3-kinase signaling, in Neural Stem Cells, Cell Line, Tumor (PMID 26364587, 28185818)
- amentoflavone inhibits the reaction [1-Methyl-4-phenylpyridinium results in decreased positive regulation of phosphatidylinositol 3-kinase signaling], in Neural Stem Cells, Cell Line, Tumor (PMID 28185818)
- INS protein inhibits the reaction [1-Methyl-4-phenylpyridinium results in decreased positive regulation of phosphatidylinositol 3-kinase signaling], in Neural Stem Cells, Cell Line, Tumor (PMID 26364587)
